STX17 (Homo sapiens): relations recorded in Comparative Toxicogenomics Database
Gene-to-gene relations here were derived automatically, often by joining two papers through a shared chemical. They need not mean that one gene acts on the other.

STX17 has its expression controlled by NOG [PMID 27188386].
STX17 has its state changed by OGA.
STX17 is affected by (-)-epigallocatechin 3-gallate [PMID 22079256]; FR900359 [PMID 37730182]; Resveratrol [PMID 23557933]; Vitamin E [PMID 19244175]; aristolochic acid A [PMID 33212167]; cadmium atom [PMID 35301059]; cadmium dichloride [PMID 26472689]; caffeine [PMID 35688186]; coumestrol [PMID 19167446]; dorsomorphin [PMID 27188386]; doxorubicin [PMID 29803840]; entinostat [PMID 26272509, 27188386]; enzyme inhibitor [PMID 23301498]; methylmercury chloride [PMID 28001369]; potassium chromate [PMID 22079256]; selenomethionine [PMID 17222674]; sodium arsenite [PMID 28595984]; sunitinib [PMID 31533062]; valproic acid [PMID 23179753, 26272509, 27188386, 28001369]; zoledronic acid [PMID 20977926].